Type: antibody

Targets:
1. B cell maturation antigen (antibody, binding; pKd 9.8; monkey)
2. B cell maturation antigen [TNFRSF17] (antibody, binding, selective; pKd 8.9; human)
3. CD3e (antibody, binding; pKd 7.4; monkey)
4. CD3e [CD3E] (antibody, binding; pKd 7.5; human)

Ligand: gamgertamig